Vmn1r211 (MGI:MGI:2159685)
Organism: Mus musculus
Type: Gene Ontology causal activity model

Annotated activities:
- Vmn1r211 acts causally upstream of or within response to pheromone [sequence similarity: PMID 11802169]
- Vmn1r211 has pheromone binding [sequence similarity: PMID 11802169]
- Vmn1r211 has pheromone receptor activity [sequence similarity: PMID 11802169]
Other statements:
- Vmn1r211 (located in plasma membrane) [sequence similarity: PMID 11802169]